Pathway: biotin biosynthesis
Organism: Buchnera aphidicola subsp. Acyrthosiphon pisum (strain 5A)

Class: Cofactor biosynthesis

Sub-pathway: biotin from 7,8-diaminononanoate
Step 1 of 2: ATP-dependent dethiobiotin synthetase BioD, gene bioD (BUAP5A_285), UniProt B8D982, EC 6.3.3.3
  (7R,8S)-7,8-diammoniononanoate + CO2 + ATP = (4R,5S)-dethiobiotin + ADP + phosphate + 3 H(+) [RHEA:15805]
  Cofactors: Mg(2+)
  Location: Cytoplasm
  Function: Catalyzes a mechanistically unusual reaction, the ATP-dependent insertion of CO2 between the N7 and N8 nitrogen atoms of 7,8-diaminopelargonic acid (DAPA, also called 7,8-diammoniononanoate) to form a ureido ring.
  Evidence for the pathway: by sequence model
Step 2 of 2: Biotin synthase, gene bioB (BUAP5A_286), UniProt B8D983, EC 2.8.1.6
  (4R,5S)-dethiobiotin + (sulfur carrier)-SH + 2 reduced [2Fe-2S]-[ferredoxin] + 2 S-adenosyl-L-methionine = (sulfur carrier)-H + biotin + 2 5'-deoxyadenosine + 2 L-methionine + 2 oxidized [2Fe-2S]-[ferredoxin] [RHEA:22060]
  Cofactors: [4Fe-4S] cluster, [2Fe-2S] cluster
  Evidence for the pathway: by sequence model
